Krt8: innate immunity interactions
Curated in InnateDB. Organism: Mus musculus.

- Eed interacts with Krt8 (physical association). coimmunoprecipitation, stem cell, embryo, PMID 24457600; affinity chromatography technology, PMID 24457600